EC 7.6.2.2: ABC-type xenobiotic transporter (BRENDA) (part 18 of 19)

Names used (continued):
- MDR-ABC transporter; Homo sapiens [Chen 2016]
- MDR1; Homo sapiens [Al-Shawi 2003, Garrigues 2002, Gatlik-Landwojtowicz 2006, Molnar 2009, Lagas 2009, Gannon 2009, Yang 2008, Kodan 2009, Zhang 2010, El-Readi 2010, Zrieki 2010, Nabekura 2010, Jutabha 2010, Nervi 2010, Swartz 2014, Zolnerciks 2014]
- MDR1 (P-glycoprotein); Homo sapiens [Wang 2001, Bodo 2003]
- MDR1 (isoform); Plasmodium berghei, Plasmodium falciparum [Rijpma 2016]
- MDR1 P-glycoprotein; Homo sapiens [Wang 2006]
- Mdr1a; Rattus norvegicus, Mus musculus [Booth-Genthe 2006, Cui 2009]
- MDR1b; Mus musculus [Cui 2009]
- Mdr2; Mus musculus, Rattus norvegicus [Cui 2009, Zhang 2016]
- Mdr2 (isoform); Plasmodium falciparum, Plasmodium berghei [Rijpma 2016]
- Mdr3; Mus musculus [Verhalen 2011]
- Mdr3 (isoform); Plasmodium falciparum, Plasmodium berghei [Rijpma 2016]
- MDR3 P-glycoprotein; Mus musculus [Tombline 2006a]
- MDR4 (isoform); Plasmodium falciparum, Plasmodium berghei [Rijpma 2016]
- MDR5 (isoform); Plasmodium falciparum, Plasmodium berghei [Rijpma 2016]
- MDR6 (isoform); Plasmodium falciparum, Plasmodium berghei [Rijpma 2016]
- MDR7 (isoform); Plasmodium falciparum, Plasmodium berghei [Rijpma 2016]
- MOAT; Homo sapiens [Chen 2016]
- MRP; Aspergillus rugulosus [Bera 2018]
- MRP1; Homo sapiens, Bos taurus [Szentpetery 2004, Kern 2004, Letourneau 2008, Wesolowska 2009, Grant 2008, Nabekura 2008b, Jimenez-Alonso 2008, Conseil 2009, Cole 2014, Ebert 2012, Revalde 2015, Johnson 2017, Johnson 2018, Arana 2017]
- MRP1 (member of the MRP family); Homo sapiens [Bodo 2003]
- MRP1/ABCC1; Homo sapiens [Koehn 2008]
- MRP2; Rattus norvegicus, Homo sapiens, Canis lupus familiaris, Macaca fascicularis [Arias 2009, Lagas 2009, Rau 2008, Yasunaga 2008, Chen 2016, Tocchetti 2016]
- MRP3; Homo sapiens, Rattus norvegicus, Mus musculus [Grant 2008, Arias 2009, Rau 2008, van de Wetering 2009]
- MRP3 (member of the MRP family); Homo sapiens [Bodo 2003]
- MRP3/ABCC3; Homo sapiens [Lee 2004]
- MRP4; Mus musculus, Homo sapiens, Clonorchis sinensis [Russel 2008, Wittgen 2012, Dai 2017a]
- MRP5; Homo sapiens, Oryctolagus cuniculus [Karla 2009, Revalde 2015]
- MRP7; Homo sapiens, Clonorchis sinensis [Hopper-Borge 2009, Dai 2017b]
- multidrug ABC transporter; Enterococcus faecalis, Streptococcus pneumoniae, Staphylococcus aureus [Huerlimann 2016, Orelle 2018, Dawson 2006]
- multidrug ATP-binding cassette transporter; Bacillus subtilis [Orelle 2008]
- multidrug efflux transporter; Cyberlindnera jadinii [Watanasrisin 2016]
- multidrug resistance ABC transporter; Bacillus subtilis, Saccharomyces cerevisiae, Streptomyces peucetius [Orelle 2008, Teixeira 2012, Rahman 2018]
- multidrug resistance associated protein 5; Homo sapiens, Oryctolagus cuniculus [Karla 2009]
- multidrug resistance gp170; Homo sapiens [Riccioni 2010]
- multidrug resistance protein; Candida albicans, Homo sapiens, Saccharomyces cerevisiae [Puri 2009, Rau 2008, Kodan 2009, Dou 2016]
- multidrug resistance protein 1; Homo sapiens, Rattus norvegicus, Bos taurus [Letourneau 2008, Grant 2008, Arias 2009, Nabekura 2008b, Koehn 2008, Cole 2014, Ebert 2012, Johnson 2017, Johnson 2018]
- multidrug resistance protein 2; Homo sapiens, Rattus norvegicus [Lagas 2009, Zhang 2016]
- multidrug resistance protein 3; Homo sapiens, Mus musculus [Lee 2004, van de Wetering 2009]
- multidrug resistance protein 4; Mus musculus, Homo sapiens [Russel 2008]
- multidrug resistance protein 7; Homo sapiens [Hopper-Borge 2009]
- multidrug resistance transporter; Mus musculus, Staphylococcus aureus, Bacillus subtilis, Pseudomonas aeruginosa, Salmonella enterica, Escherichia coli, Plasmodium falciparum, Plasmodium berghei [Cui 2009, Shaheen 2017, Rijpma 2016]
- multidrug resistance transporter 1; Sulfolobus acidocaldarius [Yang 2015]
- multidrug resistance-associated protein; Aspergillus rugulosus [Bera 2018]
- multidrug resistance-associated protein 1; Homo sapiens [Revalde 2015]
- multidrug resistance-associated protein 2; Rattus norvegicus, Homo sapiens, Macaca fascicularis [Arias 2009, Yasunaga 2008, Chen 2016, Tocchetti 2016]
- multidrug resistance-associated protein 4; Clonorchis sinensis [Dai 2017a]
- multidrug resistance-associated protein 5; Homo sapiens [Revalde 2015]
- multidrug resistance-associated protein 7; Clonorchis sinensis [Dai 2017b]
- multidrug resistance-linked ATP-binding cassette transporter; Homo sapiens [Murakami 2017]
- multidrug resistanceassociated protein 1; Homo sapiens [Wesolowska 2009]
- multidrug resistant transporter; Homo sapiens [Enright 2018]
- multidrug transporter; Candida albicans, [Candida] glabrata, Enterococcus faecalis, Homo sapiens, Mus musculus [Kolaczkowski 2010, Prasad 2015, Huerlimann 2016, Horsey 2016, Clay 2015, Esser 2017, Jackson 2018, Taylor 2017]
- multidrugresistance 1; Homo sapiens [Arana 2017]
- P-glycoprotein; Homo sapiens, Plasmodium falciparum, Cricetulus griseus, Schistosoma mansoni, Mus musculus, Helicoverpa armigera, Poeciliopsis lucida, Caenorhabditis elegans, Trypanosoma cruzi [Omote 2002, Al-Shawi 2003, Bachmakov 2006, Elandaloussi 2006, Eckford 2008, Crowley 2009, Fong 2008, Becker 2009, Dong 2009, Lagas 2009, Rau 2008, Nabekura 2008b, Jimenez-Alonso 2008, Gannon 2009, Yang 2008, Messerli 2009, Kodan 2009, Ali 2009, Lee 2009, Namanja 2009, Hemauer 2009, Li-Blatter 2009, Aurade 2010, Zeinyeh 2010, Patel 2009]
- P-glycoprotein; further papers [Iwanaga 2010, Hulgan 2009, Choi 2010, El-Readi 2010, Zrieki 2010, Sato 2009, Arnaud 2010, Nabekura 2010, Jutabha 2010, Tachibana 2009, Zaja 2011, Laberge 2014, Wise 2012, Swartz 2014, Zolnerciks 2014, Cole 2014, Chan 2012, Ebert 2012, Jin 2012, Campos 2013, Meyer 2013, Esser 2016, Revalde 2015, Clay 2015, Chen 2016]
- P-glycoprotein; further papers [Arana 2017, Pan 2016, Esser 2017, Shaheen 2017, Enright 2018, Loo 2017]
- P-glycoprotein multidrug efflux pump; Cricetulus griseus [Eckford 2008]
- P-glycoprotein-ATPase; Homo sapiens [Gatlik-Landwojtowicz 2006]
- P-gp; Homo sapiens, Canis lupus familiaris, Cricetulus griseus, Caenorhabditis elegans, Mus musculus [Wang 2001, Garrigues 2002, Molnar 2009, Becker 2009, Dong 2009, Lagas 2009, Gannon 2009, Ali 2009, Namanja 2009, Zrieki 2010, Jutabha 2010, Laberge 2014, Chan 2012, Ebert 2012, Jin 2012, Meyer 2013, Esser 2016, Revalde 2015, Chen 2016, Pan 2016, Esser 2017, Shaheen 2017, Enright 2018, Loo 2017]
- P-gp ABC transporter; Mus musculus, Homo sapiens [Arnaud 2010]
- PatA/PatB; Streptococcus pneumoniae [Boncoeur 2012, Orelle 2018]
- Pdr18; Saccharomyces cerevisiae [Teixeira 2012]
- PDR5; Saccharomyces cerevisiae [Golin 2015]
- Pdr5p; Saccharomyces cerevisiae [Tsujimoto 2015, Dou 2016]
- Pgh1; Plasmodium falciparum [Elandaloussi 2006]
- Pgp; Cricetulus griseus, Homo sapiens, Trypanosoma cruzi [Eckford 2008, Fong 2008, Yang 2008, Wei 2011, Choi 2010, Wise 2012, Swartz 2014, Campos 2013, Clay 2015, Arana 2017]
- PGP1; Cricetulus griseus [Al-Shawi 2003]
- PGP1 (isoform); Trypanosoma cruzi [Campos 2013]
- Pgp2 (isoform); Trypanosoma cruzi [Campos 2013]
- PGY1; Homo sapiens [Molnar 2009]
- phosphatidylcholine translocator; Rattus norvegicus [Zhang 2016]
- phospho-glycoprotein; Homo sapiens [Molnar 2009]
- Sav1866; Staphylococcus aureus [Dawson 2006]
- Sav1886; Staphylococcus aureus [Shaheen 2017]
- SMDR2; Schistosoma mansoni [Messerli 2009]
- Smr1; Sulfolobus acidocaldarius [Yang 2015]
- Snq2p; Saccharomyces cerevisiae [Tsujimoto 2015]
- xenobiotic ABC efflux transporter; Homo sapiens [Revalde 2015]
- YdaG/YdbA (heterodimeric ABC multidrug transporter); Lactococcus lactis [Lubelski 2004]
- YvcC; Bacillus subtilis [Steinfels 2004, Steinfels 2002]
- YvcC (renamed BmrA); Bacillus subtilis [Orelle 2003]

References:
[Szentpetery 2004] Szentpetery, Z.; Sarkadi, B.; Bakos, E.; Varadi, A. Functional studies on the MRP1 multidrug transporter: characterization of ABC-signature mutant variants (2004), Anticancer Res., 24, 449-456.
[Kern 2004] Kern, A.; Szentpetery, Z.; Liliom, K.; Bakos, E.; Sarkadi, B.; Varadi, A. Nucleotides and transported substrates modulate different steps of the ATPase catalytic cycle of MRP1 multidrug transporter (2004), Biochem. J., 380, 549-560.
[Steinfels 2004] Steinfels, E.; Orelle, C.; Fantino, J.R.; Dalmas, O.; Rigaud, J.L.; Denizot, F.; Di Pietro, A.; Jault, J.M. Characterization of YvcC (BmrA), a multidrug ABC transporter constitutively expressed in Bacillus subtilis (2004), Biochemistry, 43, 7491-7502.
[Steinfels 2002] Steinfels, E.; Orelle, C.; Dalmas, O.; Penin, F.; Miroux, B.; Di Pietro, A.; Jault, J.M. Highly efficient over-production in E. coli of YvcC, a multidrug-like ATP-binding cassette transporter from Bacillus subtilis (2002), Biochim. Biophys. Acta, 1565, 1-5.
[Wang 2001] Wang, E.J.; Casciano, C.N.; Clement, R.P.; Johnson, W.W. Evaluation of the interaction of loratadine and desloratadine with P-glycoprotein (2001), Drug Metab. Dispos., 29, 1080-1083.
[Omote 2002] Omote, H.; Al-Shawi, M.K. A novel electron paramagnetic resonance approach to determine the mechanism of drug transport by P-glycoprotein (2002), J. Biol. Chem., 277, 45688-45694.
[Orelle 2003] Orelle, C.; Dalmas, O.; Gros, P.; Di Pietro, A.; Jault, J.M. The conserved glutamate residue adjacent to the Walker-B motif is the catalytic base for ATP hydrolysis in the ATP-binding cassette transporter BmrA (2003), J. Biol. Chem., 278, 47002-47008.
[Al-Shawi 2003] Al-Shawi, M.K.; Polar, M.K.; Omote, H.; Figler, R.A. Transition state analysis of the coupling of drug transport to ATP hydrolysis by P-glycoprotein (2003), J. Biol. Chem., 278, 52629-52640.
[Lubelski 2004] Lubelski, J.; Mazurkiewicz, P.; van Merkerk, R.; Konings, W.N.; Driessen, A.J.M. ydaG and ydbA of Lactococcus lactis encode a heterodimeric ATP-binding cassette-type multidrug transporter (2004), J. Biol. Chem., 279, 34449-34455.
[Garrigues 2002] Garrigues, A.; Escargueil, A.E.; Orlowski, S. The multidrug transporter, P-glycoprotein, actively mediates cholesterol redistribution in the cell membrane (2002), Proc. Natl. Acad. Sci. USA, 99, 10347-10352.
[Bodo 2003] Bodo, A.; Bakos, E.; Szeri, F.; Varadi, A.; Sarkadi, B. The role of multidrug transporters in drug availability, metabolism and toxicity (2003), Toxicol. Lett., 140-141, 133-143.
[Tombline 2006a] Tombline, G.; Urbatsch, I.L.; Virk, N.; Muharemagic, A.; White, L.B.; Senior, A.E. Expression, purification, and characterization of cysteine-free mouse P-glycoprotein (2006), Arch. Biochem. Biophys., 445, 124-128.
[Gatlik-Landwojtowicz 2006] Gatlik-Landwojtowicz, E.; Aaenismaa, P.; Seelig, A. Quantification and characterization of P-glycoprotein-substrate interactions (2006), Biochemistry, 45, 3020-3032.
[Wang 2006] Wang, Y.; Hao, D.; Stein, W.D.; Yang, L. A kinetic study of rhodamine123 pumping by P-glycoprotein (2006), Biochim. Biophys. Acta, 1758, 1671-1676.
[Bachmakov 2006] Bachmakov, I.; Werner, U.; Endress, B.; Auge, D.; Fromm, M.F. Characterization of beta-adrenoceptor antagonists as substrates and inhibitors of the drug transporter P-glycoprotein (2006), Fundam. Clin. Pharmacol., 20, 273-282.
[Booth-Genthe 2006] Booth-Genthe, C.L.; Louie, S.W.; Carlini, E.J.; Li, B.; Leake, B.F.; Eisenhandler, R.; Hochman, J.H.; Mei, Q.; Kim, R.B.; Rushmore, T.H.; Yamazaki, M. Development and characterization of LLC-PK1 cells containing Sprague-Dawley rat Abcb1a (Mdr1a): comparison of rat P-glycoprotein transport to human and mouse (2006), J. Pharmacol. Toxicol. Methods, 54, 78-89.
[Elandaloussi 2006] Elandaloussi, L.M.; Lindt, M.; Collins, M.; Smith, P.J. Analysis of P-glycoprotein expression in purified parasite plasma membrane and food vacuole from Plasmodium falciparum (2006), Parasitol. Res., 99, 631-637.
[Lee 2004] Lee, Y.M.; Cui, Y.; Koenig, J.; Risch, A.; Jaeger, B.; Drings, P.; Bartsch, H.; Keppler, D.; Nies, A.T. Identification and functional characterization of the natural variant MRP3-Arg1297His of human multidrug resistance protein 3 (MRP3/ABCC3) (2004), Pharmacogenetics, 14, 213-223.
[Molnar 2009] Molnar, J.; Kars, M.D.; Guenduez, U.; Engi, H.; Schumacher, U.; Van Damme, E.J.; Peumans, W.J.; Makovitzky, J.; Gyemant, N.; Molnar, P. Interaction of tomato lectin with ABC transporter in cancer cells: Glycosylation confers functional conformation of P-gp (2009), Acta Histochem., 111, 329-333.
[Letourneau 2008] Letourneau, I.J.; Nakajima, A.; Deeley, R.G.; Cole, S.P. Role of proline 1150 in functional interactions between the membrane spanning domains and nucleotide binding domains of the MRP1 (ABCC1) transporter (2008), Biochem. Pharmacol., 75, 1659-1669.
[Eckford 2008] Eckford, P.D.; Sharom, F.J. Interaction of the P-glycoprotein multidrug efflux pump with cholesterol: effects on ATPase activity, drug binding and transport (2008), Biochemistry, 47, 13686-13698.
[Orelle 2008] Orelle, C.; Gubellini, F.; Durand, A.; Marco, S.; Levy, D.; Gros, P.; Di Pietro, A.; Jault, J.M. Conformational change induced by ATP binding in the multidrug ATP-binding cassette transporter BmrA (2008), Biochemistry, 47, 2404-2412.
[Crowley 2009] Crowley, E.; OMara, M.L.; Reynolds, C.; Tieleman, D.P.; Storm, J.; Kerr, I.D.; Callaghan, R. Transmembrane helix 12 modulates progression of the ATP catalytic cycle in ABCB1 (2009), Biochemistry, 48, 6249-6254.
[Puri 2009] Puri, N.; Gaur, M.; Sharma, M.; Shukla, S.; Ambudkar, S.V.; Prasad, R. The amino acid residues of transmembrane helix 5 of multidrug resistance protein CaCdr1p of Candida albicans are involved in substrate specificity and drug transport (2009), Biochim. Biophys. Acta, 1788, 1752-1761.
[Fong 2008] Fong, W.F.; Shen, X.L.; Globisch, C.; Wiese, M.; Chen, G.Y.; Zhu, G.Y.; Yu, Z.L.; Tse, A.K.; Hu, Y.J. Methoxylation of 3,4-aromatic side chains improves P-glycoprotein inhibitory and multidrug resistance reversal activities of 7,8-pyranocoumarin against cancer cells (2008), Bioorg. Med. Chem., 16, 3694-3703.
[Becker 2009] Becker, J.P.; Depret, G.; Van Bambeke, F.; Tulkens, P.M.; Prevost, M. Molecular models of human P-glycoprotein in two different catalytic states (2009), BMC Struct. Biol., 9, 3.
[Hopper-Borge 2009] Hopper-Borge, E.; Xu, X.; Shen, T.; Shi, Z.; Chen, Z.S.; Kruh, G.D. Human multidrug resistance protein 7 (ABCC10) is a resistance factor for nucleoside analogues and epothilone B (2009), Cancer Res., 69, 178-184.
[Dong 2009] Dong, X.; Mattingly, C.A.; Tseng, M.T.; Cho, M.J.; Liu, Y.; Adams, V.R.; Mumper, R.J. Doxorubicin and paclitaxel-loaded lipid-based nanoparticles overcome multidrug resistance by inhibiting P-glycoprotein and depleting ATP (2009), Cancer Res., 69, 3918-3926.
[Wesolowska 2009] Wesolowska, O.; Hendrich, A.B.; Laniapietrzak, B.; Wisniewski, J.; Molnar, J.; Ocsovszki, I.; Michalak, K. Perturbation of the lipid phase of a membrane is not involved in the modulation of MRP1 transport activity by flavonoids (2009), Cell. Mol. Biol. Lett., 14, 199-221.
[Grant 2008] Grant, C.E.; Gao, M.; DeGorter, M.K.; Cole, S.P.; Deeley, R.G. Structural determinants of substrate specificity differences between human multidrug resistance protein (MRP) 1 (ABCC1) and MRP3 (ABCC3) (2008), Drug Metab. Dispos., 36, 2571-2581.
[Arias 2009] Arias, A.; Villanueva, S.S.; Ruiz, M.L.; Luquita, M.G.; Veggi, L.M.; Pellegrino, J.M.; Vore, M.; Catania, V.A.; Mottino, A.D. Regulation of expression and activity of rat intestinal multidrug resistance-associated protein 2 by cholestatic estrogens (2009), Drug Metab. Dispos., 37, 1277-1285.
[Lagas 2009] Lagas, J.S.; van der Kruijssen, C.M.; van de Wetering, K.; Beijnen, J.H.; Schinkel, A.H. Transport of diclofenac by breast cancer resistance protein (ABCG2) and stimulation of multidrug resistance protein 2 (ABCC2)-mediated drug transport by diclofenac and benzbromarone (2009), Drug Metab. Dispos., 37, 129-136.
[Cui 2009] Cui, Y.J.; Cheng, X.; Weaver, Y.M.; Klaassen, C.D. Tissue distribution, gender-divergent expression, ontogeny, and chemical induction of multidrug resistance transporter genes (Mdr1a, Mdr1b, Mdr2) in mice (2009), Drug Metab. Dispos., 37, 203-210.
[Rau 2008] Rau, S.; Autschbach, F.; Riedel, H.D.; Konig, J.; Kulaksiz, H.; Stiehl, A.; Riemann, J.F.; Rost, D. Expression of the multidrug resistance proteins MRP2 and MRP3 in human cholangiocellular carcinomas (2008), Eur. J. Clin. Invest., 38, 134-142.
[Yasunaga 2008] Yasunaga, M.; Takemura, M.; Fujita, K.; Yabuuchi, H.; Wada, M.; Eur. J. Pharm. Sci. 35, 326-334 (2008) Molecular cloning and functional characterization of cynomolgus monkey multidrug resistance-associated protein 2 (MRP2)
[Nabekura 2008b] Nabekura, T.; Yamaki, T.; Kitagawa, S. Effects of chemopreventive citrus phytochemicals on human P-glycoprotein and multidrug resistance protein 1 (2008), Eur. J. Pharmacol., 600, 45-49.
[Koehn 2008] Koehn, J.; Fountoulakis, M.; Krapfenbauer, K. Multiple drug resistance associated with function of ABC-transporters in diabetes mellitus: molecular mechanism and clinical relevance (2008), Infect. Disord. Drug Targets, 8, 109-118.
[Jimenez-Alonso 2008] Jimenez-Alonso, S.; Perez-Lomas, A.L.; Estevez-Braun, A.; Munoz Martinez, F.; Chavez Orellana, H.; Ravelo, A.G.; Gamarro, F.; Castanys, S.; Lopez, M. Bis-pyranobenzoquinones as a new family of reversal agents of the multidrug resistance phenotype mediated by P-glycoprotein in mammalian cells and the protozoan parasite Leishmania (2008), J. Med. Chem., 51, 7132-7143.
[Gannon 2009] Gannon, M.K.; Holt, J.J.; Bennett, S.M.; Wetzel, B.R.; Loo, T.W.; Bartlett, M.C.; Clarke, D.M.; Sawada, G.A.; Higgins, J.W.; Tombline, G.; Raub, T.J.; Detty, M.R. Rhodamine inhibitors of P-glycoprotein: an amide/thioamide switch for ATPase activity (2009), J. Med. Chem., 52, 3328-3341.
[Karla 2009] Karla, P.K.; Quinn, T.L.; Herndon, B.L.; Thomas, P.; Pal, D.; Mitra, A. Expression of multidrug resistance associated protein 5 (MRP5) on cornea and its role in drug efflux (2009), J. Ocul. Pharmacol. Ther., 25, 121-132.
[Yang 2008] Yang, Z.; Wu, D.; Bui, T.; Ho, R.J. A novel human multidrug resistance gene MDR1 variant G571A (G191R) modulates cancer drug resistance and efflux transport (2008), J. Pharmacol. Exp. Ther., 327, 474-481.
[Messerli 2009] Messerli, S.M.; Kasinathan, R.S.; Morgan, W.; Spranger, S.; Greenberg, R.M. Schistosoma mansoni P-glycoprotein levels increase in response to praziquantel exposure and correlate with reduced praziquantel susceptibility (2009), Mol. Biochem. Parasitol., 167, 54-59.
[Conseil 2009] Conseil, G.; Rothnie, A.J.; Deeley, R.G.; Cole, S.P. Multiple roles of charged amino acids in cytoplasmic loop 7 for expression and function of the multidrug and organic anion transporter MRP1 (ABCC1) (2009), Mol. Pharmacol., 75, 397-406.
[van de Wetering 2009] van de Wetering, K.; Burkon, A.; Feddema, W.; Bot, A.; de Jonge, H.; Somoza, V.; Borst, P. Intestinal breast cancer resistance protein (BCRP)/Bcrp1 and multidrug resistance protein 3 (MRP3)/Mrp3 are involved in the pharmacokinetics of resveratrol (2009), Mol. Pharmacol., 75, 876-885.
[Kolaczkowski 2010] Kolaczkowski, M.; Kolaczkowska, A.; Sroda, K.; Ramalhete, C.; Michalak, K.; Mulhovo, S.; Ferreira, M.J. Substrates and modulators of the multidrug transporter Cdr1p of Candida albicans in antifungal extracts of medicinal plants (2010), Mycoses, 53, 305-310.
[Kodan 2009] Kodan, A.; Shibata, H.; Matsumoto, T.; Terakado, K.; Sakiyama, K.; Matsuo, M.; Ueda, K.; Kato, H. Improved expression and purification of human multidrug resistance protein MDR1 from baculovirus-infected insect cells (2009), Protein Expr. Purif., 66, 7-14.
[Russel 2008] Russel, F.G.; Koenderink, J.B.; Masereeuw, R. Multidrug resistance protein 4 (MRP4/ABCC4): a versatile efflux transporter for drugs and signalling molecules (2008), Trends Pharmacol. Sci., 29, 200-207.
[Ali 2009] Ali, M.M.; Agha, F.G.; El-Sammad, N.M.; Hassan, S.K. Modulation of anticancer drug-induced P-glycoprotein expression by naringin (2009), Z. Naturforsch. C, 64, 109-116.
[Lee 2009] Lee, E.; Enomoto, R.; Koshiba, C.; Hirano, H. Inhibition of P-glycoprotein by wogonin is involved with the potentiation of etoposide-induced apoptosis in cancer cells (2009), Ann. N. Y. Acad. Sci., 1171, 132-136.
[Namanja 2009] Namanja, H.A.; Emmert, D.; Pires, M.M.; Hrycyna, C.A.; Chmielewski, J. Inhibition of human P-glycoprotein transport and substrate binding using a galantamine dimer (2009), Biochem. Biophys. Res. Commun., 388, 672-676.
[Hemauer 2009] Hemauer, S.J.; Patrikeeva, S.L.; Nanovskaya, T.N.; Hankins, G.D.; Ahmed, M.S. Opiates inhibit paclitaxel uptake by P-glycoprotein in preparations of human placental inside-out vesicles (2009), Biochem. Pharmacol., 78, 1272-1278.
[Li-Blatter 2009] Li-Blatter, X.; Nervi, P.; Seelig, A. Detergents as intrinsic P-glycoprotein substrates and inhibitors (2009), Biochim. Biophys. Acta, 1788, 2335-2344.
[Aurade 2010] Aurade, R.M.; Jayalakshmi, S.K.; Sreeramulu, K. P-glycoprotein ATPase from the resistant pest, Helicoverpa armigera: purification, characterization and effect of various insecticides on its transport function (2010), Biochim. Biophys. Acta, 1798, 1135-1143.
[Zeinyeh 2010] Zeinyeh, W.; Alameh, G.; Radix, S.; Grenot, C.; Dumontet, C.; Walchshofer, N. Design, synthesis and evaluation of progesterone-adenine hybrids as bivalent inhibitors of P-glycoprotein-mediated multidrug efflux (2010), Bioorg. Med. Chem. Lett., 20, 3165-3168.
[Riccioni 2010] Riccioni, R.; Dupuis, M.L.; Bernabei, M.; Petrucci, E.; Pasquini, L.; Mariani, G.; Cianfriglia, M.; Testa, U. The cancer stem cell selective inhibitor salinomycin is a p-glycoprotein inhibitor (2010), Blood Cells Mol. Dis., 45, 86-92.
[Patel 2009] Patel, K.J.; Tannock, I.F. The influence of P-glycoprotein expression and its inhibitors on the distribution of doxorubicin in breast tumors (2009), BMC Cancer, 9, 356.
[Wei 2011] Wei, N.; Sun, H.; Wang, F.; Liu, G. H1, a novel derivative of tetrandrine reverse P-glycoprotein-mediated multidrug resistance by inhibiting transport function and expression of P-glycoprotein (2011), Cancer Chemother. Pharmacol., 67, 1017-1025.
[Zhang 2010] Zhang, L.; Ma, S. Efflux pump inhibitors: a strategy to combat P-glycoprotein and the NorA multidrug resistance pump (2010), ChemMedChem, 5, 811-822.
[Iwanaga 2010] Iwanaga, K.; Hayashi, M.; Hamahata, Y.; Miyazaki, M.; Shibano, M.; Taniguchi, M.; Baba, K.; Kakemi, M. Furanocoumarin derivatives in Kampo extract medicines inhibit cytochrome P450 3A4 and P-glycoprotein (2010), Drug Metab. Dispos., 38, 1286-1294.
[Hulgan 2009] Hulgan, T.; Donahue, J.P.; Smeaton, L.; Pu, M.; Wang, H.; Lederman, M.M.; Smith, K.; Valdez, H.; Pilcher, C.; Haas, D.W.; Haas, D.W. Oral cyclosporin A inhibits CD4 T cell P-glycoprotein activity in HIV-infected adults initiating treatment with nucleoside reverse transcriptase inhibitors (2009), Eur. J. Clin. Pharmacol., 65, 1081-1088.
[Choi 2010] Choi, D.H.; Chung, J.H.; Choi, J.S. Pharmacokinetic interaction between oral lovastatin and verapamil in healthy subjects: role of P-glycoprotein inhibition by lovastatin (2010), Eur. J. Clin. Pharmacol., 66, 285-290.
[El-Readi 2010] El-Readi, M.Z.; Hamdan, D.; Farrag, N.; El-Shazly, A.; Wink, M. Inhibition of P-glycoprotein activity by limonin and other secondary metabolites from Citrus species in human colon and leukaemia cell lines (2010), Eur. J. Pharmacol., 626, 139-145.
[Zrieki 2010] Zrieki, A.; Farinotti, R.; Buyse, M. Cyclooxygenase-2 inhibitors prevent trinitrobenzene sulfonic acid-induced P-glycoprotein up-regulation in vitro and in vivo (2010), Eur. J. Pharmacol., 636, 189-197.
[Sato 2009] Sato, T.; Kodan, A.; Kimura, Y.; Ueda, K.; Nakatsu, T.; Kato, H. Functional role of the linker region in purified human P-glycoprotein (2009), FEBS J., 276, 3504-3516.
[Arnaud 2010] Arnaud, O.; Koubeissi, A.; Ettouati, L.; Terreux, R.; Alame?, G.; Grenot, C.; Dumontet, C.; Di Pietro, A.; Paris, J.; Falson, P. Potent and Fully Noncompetitive Peptidomimetic Inhibitor of Multidrug Resistance P-Glycoprotein (2010), J. Med. Chem., 53, 6720-6729.
[Nabekura 2010] Nabekura, T.; Yamaki, T.; Hiroi, T.; Ueno, K.; Kitagawa, S. Inhibition of anticancer drug efflux transporter P-glycoprotein by rosemary phytochemicals (2010), Pharmacol. Res., 61, 259-263.
[Jutabha 2010] Jutabha, P.; Wempe, M.F.; Anzai, N.; Otomo, J.; Kadota, T.; Endou, H. Xenopus laevis oocytes expressing human P-glycoprotein: probing trans- and cis-inhibitory effects on [3H]vinblastine and [3H]digoxin efflux (2010), Pharmacol. Res., 61, 76-84.
[Tachibana 2009] Tachibana, T.; Kato, M.; Watanabe, T.; Mitsui, T.; Sugiyama, Y. Method for predicting the risk of drug-drug interactions involving inhibition of intestinal CYP3A4 and P-glycoprotein (2009), Xenobiotica, 39, 430-443.
[Zaja 2011] Zaja, R.; Loncar, J.; Popovic, M.; Smital, T. First characterization of fish P-glycoprotein (abcb1) substrate specificity using determinations of its ATPase activity and calcein-AM assay with PLHC-1/dox cell line (2011), Aquat. Toxicol., 103, 53-62.
[Wittgen 2012] Wittgen, H.G.; van den Heuvel, J.J.; Krieger, E.; Schaftenaar, G.; Russel, F.G.; Koenderink, J.B. Phenylalanine 368 of multidrug resistance-associated protein 4 (MRP4/ABCC4) plays a crucial role in substrate-specific transport activity (2012), Biochem. Pharmacol., 84, 366-373.
[Nervi 2010] Nervi, P.; Li-Blatter, X.; Aanismaa, P.; Seelig, A. P-glycoprotein substrate transport assessed by comparing cellular and vesicular ATPase activity (2010), Biochim. Biophys. Acta, 1798, 515-525.
[Verhalen 2011] Verhalen, B.; Wilkens, S. P-glycoprotein retains drug-stimulated ATPase activity upon covalent linkage of the two nucleotide binding domains at their C-terminal ends (2011), J. Biol. Chem., 286, 10476-10482.
[Laberge 2014] Laberge, R.M.; Ambadipudi, R.; Georges, E. P-glycoprotein mediates the collateral sensitivity of multidrug resistant cells to steroid hormones (2014), Biochem. Biophys. Res. Commun., 447, 574-579.
[Golin 2015] Golin, J.; Ambudkar, S.V. The multidrug transporter Pdr5 on the 25th anniversary of its discovery: an important model for the study of asymmetric ABC transporters (2015), Biochem. J., 467, 353-363.
[Wise 2012] Wise, J.G. Catalytic transitions in the human MDR1 P-glycoprotein drug binding sites (2012), Biochemistry, 51, 5125-5141.
[Boncoeur 2012] Boncoeur, E.; Durmort, C.; Bernay, B.; Ebel, C.; Di Guilmi, A.M.; Croize, J.; Vernet, T.; Jault, J.M. PatA and PatB form a functional heterodimeric ABC multidrug efflux transporter responsible for the resistance of Streptococcus pneumoniae to fluoroquinolones (2012), Biochemistry, 51, 7755-7765.
[Tsujimoto 2015] Tsujimoto, Y.; Shimizu, Y.; Otake, K.; Nakamura, T.; Okada, R.; Miyazaki, T.; Watanabe, K. Multidrug resistance transporters Snq2p and Pdr5p mediate caffeine efflux in Saccharomyces cerevisiae (2015), Biosci. Biotechnol. Biochem., 79, 1103-1110.
[Swartz 2014] Swartz, D.J.; Mok, L.; Botta, S.K.; Singh, A.; Altenberg, G.A.; Urbatsch, I.L. Directed evolution of P-glycoprotein cysteines reveals site-specific, non-conservative substitutions that preserve multidrug resistance (2014), Biosci. Rep., 34, e00116.
[Prasad 2015] Prasad, R.; Banerjee, A.; Khandelwal, N.K.; Dhamgaye, S. The ABCs of Candida albicans multidrug transporter Cdr1 (2015), Eukaryot. Cell, 14, 1154-1164.
[Zhang 2016] Zhang, Q.; Yang, W.; Song, H.; Wu, H.; Lu, Y.; He, J.; Zhao, D.; Chen, X. Tissue distribution and ontogeny of multidrug resistance protein 2, a phosphatidylcholine translocator, in rats (2016), Eur. J. Drug Metab. Pharmacokinet., 41, 87-91.
[Yang 2015] Yang, N.; Driessen, A.J. The saci_2123 gene of the hyperthermoacidophile Sulfolobus acidocaldarius encodes an ATP-binding cassette multidrug transporter (2015), Extremophiles, 19, 101-108.
[Zolnerciks 2014] Zolnerciks, J.K.; Akkaya, B.G.; Snippe, M.; Chiba, P.; Seelig, A.; Linton, K.J. The Q loops of the human multidrug resistance transporter ABCB1 are necessary to couple drug binding to the ATP catalytic cycle (2014), FASEB J., 28, 4335-4346.
[Cole 2014] Cole, S.P. Multidrug resistance protein 1 (MRP1, ABCC1), a multitasking ATP-binding cassette (ABC) transporter (2014), J. Biol. Chem., 289, 30880-30888.
[Chan 2012] Chan, K.F.; Wong, I.L.; Kan, J.W.; Yan, C.S.; Chow, L.M.; Chan, T.H. Amine linked flavonoid dimers as modulators for P-glycoprotein-based multidrug resistance: structure-activity relationship and mechanism of modulation (2012), J. Med. Chem., 55, 1999-2014.
[Ebert 2012] Ebert, S.P.; Wetzel, B.; Myette, R.L.; Conseil, G.; Cole, S.P.; Sawada, G.A.; Loo, T.W.; Bartlett, M.C.; Clarke, D.M.; Detty, M.R. Chalcogenopyrylium compounds as modulators of the ATP-binding cassette transporters P-glycoprotein (P-gp/ABCB1) and multidrug resistance protein 1 (MRP1/ABCC1) (2012), J. Med. Chem., 55, 4683-4699.
[Teixeira 2012] Teixeira, M.C.; Godinho, C.P.; Cabrito, T.R.; Mira, N.P.; Sa-Correia, I. Increased expression of the yeast multidrug resistance ABC transporter Pdr18 leads to increased ethanol tolerance and ethanol production in high gravity alcoholic fermentation (2012), Microb. Cell Fact., 11, 98.
[Jin 2012] Jin, M.S.; Oldham, M.L.; Zhang, Q.; Chen, J. Crystal structure of the multidrug transporter P-glycoprotein from Caenorhabditis elegans (2012), Nature, 490, 566-569.
[Campos 2013] Campos, M.C.; Castro-Pinto, D.B.; Ribeiro, G.A.; Berredo-Pinho, M.M.; Gomes, L.H.; da Silva Bellieny, M.S.; Goulart, C.M.; Echevarria, A.; Leon, L.L. P-glycoprotein efflux pump plays an important role in Trypanosoma cruzi drug resistance (2013), Parasitol. Res., 112, 2341-2351.
[Meyer 2013] Meyer, M.R.; Orschiedt, T.; Maurer, H.H. Michaelis-Menten kinetic analysis of drugs of abuse to estimate their affinity to human P-glycoprotein (2013), Toxicol. Lett., 217, 137-142.
[Esser 2016] Esser, L.; Shukla, S.; Zhou, F.; Ambudkar, S.V.; Xia, D. Crystal structure of the antigen-binding fragment of a monoclonal antibody specific for the multidrug-resistance-linked ABC transporter human P-glycoprotein (2016), Acta Crystallogr. Sect. F, 72, 636-641 .
[Huerlimann 2016] Huerlimann, L.M.; Corradi, V.; Hohl, M.; Bloemberg, G.V.; Tieleman, D.P.; Seeger, M.A. The heterodimeric ABC transporter EfrCD mediates multidrug efflux in Enterococcus faecalis (2016), Antimicrob. Agents Chemother., 60, 5400-5411 .
[Rahman 2018] Rahman, S.J.; Kaur, P. Conformational changes in a multidrug resistance ABC transporter DrrAB Fluorescence-based approaches to study substrate binding (2018), Arch. Biochem. Biophys., 658, 31-45 .
[Revalde 2015] Revalde, J.; Li, Y.; Hawkins, B.; Rosengren, R.; Paxton, J. Heterocyclic cyclohexanone monocarbonyl analogs of curcumin can inhibit the activity of ATP-binding cassette transporters in cancer multidrug resistance (2015), Biochem. Pharmacol., 93, 305-317 .
[Horsey 2016] Horsey, A.J.; Cox, M.H.; Sarwat, S.; Kerr, I.D. The multidrug transporter ABCG2 still more questions than answers (2016), Biochem. Soc. Trans., 44, 824-830 .
[Clay 2015] Clay, A.T.; Lu, P.; Sharom, F.J. Interaction of the P-glycoprotein multidrug transporter with sterols (2015), Biochemistry, 54, 6586-6597 .
[Chen 2016] Chen, Z.; Shi, T.; Zhang, L.; Zhu, P.; Deng, M.; Huang, C.; Hu, T.; Jiang, L.; Li, J. Mammalian drug efflux transporters of the ATP binding cassette (ABC) family in multidrug resistance A review of the past decade (2016), Cancer Lett., 370, 153-164 .
[Johnson 2017] Johnson, Z.L.; Chen, J. Structural basis of substrate recognition by the multidrug resistance protein MRP1 (2017), Cell, 168, 1075-1085 .
[Johnson 2018] Johnson, Z.L.; Chen, J. ATP binding enables substrate release from multidrug resistance protein 1 (2018), Cell, 172, 81-89 .
[Arana 2017] Arana, M.R.; Altenberg, G. ATP-binding cassette exporters structure and mechanism with a focus on P-glycoprotein and MRP1 (2017), Curr. Med. Chem., 25, 1-17 .
[Murakami 2017] Murakami, M.; Ohnuma, S.; Fukuda, M.; Chufan, E.E.; Kudoh, K.; Kanehara, K.; Sugisawa, N.; Ishida, M.; Naitoh, T.; Shibata, H.; Iwabuchi, Y.; Ambudkar, S.V.; Unno, M. Synthetic analogs of curcumin modulate the function of multidrug resistance-linked ATP-binding cassette transporter ABCG2 (2017), Drug Metab. Dispos., 45, 1166-1177 .
[Dou 2016] Dou, W.; Zhu, J.; Wang, T.; Wang, W.; Li, H.; Chen, X.; Guan, W. Mutations of charged amino acids at the cytoplasmic end of transmembrane helix 2 affect transport activity of the budding yeast multidrug resistance protein Pdr5p (2016), FEMS Yeast Res., 16, pii: fow031 .
[Watanasrisin 2016] Watanasrisin, W.; Iwatani, S.; Oura, T.; Tomita, Y.; Ikushima, S.; Chindamporn, A.; Niimi, M.; Niimi, K.; Lamping, E.; Cannon, R.D.; Kajiwara, S. Identification and characterization of Candida utilis multidrug efflux transporter CuCdr1p (2016), FEMS Yeast Res., 16, pii: fow042 .
[Pan 2016] Pan, X.; Mei, H.; Qu, S.; Huang, S.; Sun, J.; Yang, L.; Chen, H. Prediction and characterization of P-glycoprotein substrates potentially bound to different sites by emerging chemical pattern and hierarchical cluster analysis (2016), Int. J. Pharm., 502, 61-69 .
[Esser 2017] Esser, L.; Zhou, F.; Pluchino, K.M.; Shiloach, J.; Ma, J.; Tang, W.K.; Gutierrez, C.; Zhang, A.; Shukla, S.; Madigan, J.P.; Zhou, T.; Kwong, P.D.; Ambudkar, S.V.; Gottesman, M.M.; Xia, D. Structures of the multidrug transporter P-glycoprotein reveal asymmetric ATP binding and the mechanism of polyspecificity (2017), J. Biol. Chem., 292, 446-461 .
[Bera 2018] Bera, K.; Rani, P.; Kishor, G.; Agarwal, S.; Kumar, A.; Singh, D.V. Structural elucidation of transmembrane domain zero (TMD0) of EcdL A multidrug resistance-associated protein (MRP) family of ATP-binding cassette transporter protein revealed by atomistic simulation (2018), J. Biomol. Struct. Dyn., 36, 2938-2950 .
[Shaheen 2017] Shaheen, A.; Iqbal, M.; Mirza, O.; Rahman, M. Structural biology meets drug resistance an overview on multidrug resistance transporters (2017), J. Indian Inst. Sci., 97, 165-175 .
[Rijpma 2016] Rijpma, S.; van der Velden, M.; Annoura, T.; Matz, J.; Kenthirapalan, S.; Kooij, T.; Matuschewski, K.; van Gemert, G.; van de Vegte-Bolmer, M.; Siebelink-Stoter, R.; Graumans, W.; Ramesar, J.; Klop, O.; Russel, F.; Sauerwein, R.; Janse, C.; Franke-Fayard, Vital and dispensable roles of Plasmodium multidrug resistance transporters during blood- and mosquito-stage development (2016), Mol. Microbiol., 101, 78-91 .
[Enright 2018] Enright, E.F.; Govindarajan, K.; Darrer, R.; MacSharry, J.; Joyce, S.A.; Gahan, C.G.M. Gut microbiota-mediated bile acid transformations alter the cellular response to multidrug resistant transporter substrates in vitro focus on P-glycoprotein (2018), Mol. Pharm., 15, 5711-5727 .
[Jackson 2018] Jackson, S.M.; Manolaridis, I.; Kowal, J.; Zechner, M.; Taylor, N.M.I.; Bause, M.; Bauer, S.; Bartholomaeus, R.; Bernhardt, G.; Koenig, B.; Buschauer, A.; Stahlberg, H.; Altmann, K.H.; Locher, K.P. Structural basis of small-molecule inhibition of human multidrug transporter ABCG2 (2018), Nat. Struct. Mol. Biol., 25, 333-340 .
[Taylor 2017] Taylor, N.M.I.; Manolaridis, I.; Jackson, S.M.; Kowal, J.; Stahlberg, H.; Locher, K.P. Structure of the human multidrug transporter ABCG2 (2017), Nature, 546, 504-509 .
[Dai 2017a] Dai, F.; Yoo, W.G.; Lee, J.Y.; Lu, Y.; Pak, J.H.; Sohn, W.M.; Hong, S.J. Multidrug resistance-associated protein 4 is a bile transporter of Clonorchis sinensis simulated by in silico docking (2017), Parasit. Vectors, 10, 578 .
[Dai 2017b] Dai, F.; Yoo, W.G.; Lee, J.Y.; Lu, Y.; Pak, J.H.; Sohn, W.M.; Hong, S.J. Molecular and structural characteristics of multidrug resistance-associated protein 7 in Chinese liver fluke Clonorchis sinensis (2017), Parasitol. Res., 116, 953-962 .
[Orelle 2018] Orelle, C.; Durmort, C.; Mathieu, K.; Duchene, B.; Aros, S.; Fenaille, F.; Andre, F.; Junot, C.; Vernet, T.; Jault, J.M. A multidrug ABC transporter with a taste for GTP (2018), Sci. Rep., 8, 2309 .
[Tocchetti 2016] Tocchetti, G.N.; Rigalli, J.P.; Arana, M.R.; Villanueva, S.S.M.; Mottino, A.D. Modulation of expression and activity of intestinal multidrug resistance-associated protein 2 by xenobiotics (2016), Toxicol. Appl. Pharmacol., 303, 45-57 .
[Dawson 2006] Dawson, R.J.; Locher, K.P. Structure of a bacterial multidrug ABC transporter (2006), Nature, 443, 180-185 .
[Loo 2017] Loo, T.W.; Clarke, D.M. Thiol-reactive drug substrates of human P-glycoprotein label the same sites to activate ATPase activity in membranes or dodecyl maltoside detergent micelles (2017), Biochem. Biophys. Res. Commun., 488, 573-577 .